met-ala (cpd23854) in ModelSEED biochemistry

formula C8H16N2O3S, charge 0, mass 220.0; SMILES CSCC[C@H]([NH3+])C(=O)N[C@@H](C)C(=O)[O-]; InChIKey JHKXZYLNVJRAAJ-WDSKDSINSA-N

Synonyms: (2S)-2-{[(2S)-2-azaniumyl-4-(methylsulfanyl)butanoyl]amino}propanoate; L-Met-L-Ala; L-Met-L-Ala zwitterion; L-methionyl-L-alanine; L-methionyl-L-alanine dipeptide; L-methionyl-L-alanine zwitterion; MA zwitterion; methionine-alanine dipeptide

MetaCyc CPD-13390; ChEBI 74394

Formed in:
- H2O [inside] + ATP [inside] + met-ala [outside] => ADP [inside] + Phosphate [inside] + H+ [inside] + met-ala [inside] (rxn18647, EC 3.6.3.23)
Consumed in:
- H2O + met-ala <=> L-Alanine + L-Methionine (rxn18039, EC 3.4.13.18)